# Succinyl-CoA synthetase, GDP-forming

Organism: Sus scrofa
Source: CORUM
Purification: cosedimentation
Reference: PMID 8401211

Subunits (2):
- SUCLG1 (succinate-CoA ligase GDP/ADP-forming subunit alpha): Succinate--CoA ligase [ADP/GDP-forming] subunit alpha, mitochondrial
- SUCLG2 (succinate-CoA ligase GDP-forming subunit beta): Succinate--CoA ligase [GDP-forming] subunit beta, mitochondrial

Synonyms: succinyl-CoA ligase
Functions: purine nucleotide metabolic process; purine nucleobase metabolic process; metabolic process; protein binding; GTP binding; mitochondrion
Disease: A deletion in SUCLG1, a gene that encodes the alpha subunit of the Krebs-cycle enzyme succinate-coenzyme A ligase (SUCL) causes fatal infantile lactic acidosis(PMID:17668387).
